Candidate Homo sapiens genes, from OCR of the figure and alias matching: ATP8A2, GLP1R, COL6A1, COL6A2, COL6A3, COL6A5, COL6A6, COL7A1, COL8A1, COL8A2, COL9A1, COL9A2, COL9A3, COL10A1, COL11A1, COL11A2, COL12A1, COL13A1, COL14A1, COL15A1, COL16A1, COL17A1, COL18A1, COL19A1, COL20A1, COL21A1, COL22A1, COL23A1, COL24A1, COL25A1, COL26A1, COL27A1, COL28A1, COL1A1, COL1A2, COL4A1, COL4A2, COL4A3, COL4A4, COL4A5, COL4A6, COL5A1, COL5A2, COL5A3, AGER, MOK, NFKB1, TNF, IL6, DECR1, CYBA, CYBB, DUOX1, DUOX2, NCF1, NCF2, NCF4, NOX1, NOX3, NOX4, NOX5, RAC1, MMP1, MMP2, MMP3, MMP7, MMP8, MMP9, MMP10, MMP11, MMP12, MMP13, MMP14, MMP15, MMP16, MMP17, MMP19, MMP20, MMP21, MMP23B, MMP24, MMP25, MMP26, MMP27, MMP28

Caption: Suggested mechanisms of GLP-1RA on skin aging. GLP-1RA can act on ADSCs and fibroblasts through GLP-1R on their surface. Stimulation of the receptor reduces the ability of the ADSC to produce protective cytokines. The absence of those cytokines promotes the production of ROS and causes oxidative damage on fibroblasts. GLP-1RA also reduces the glucose intake of the ADSC, leading to reduced production of ATP and apoptosis. Finally, the stimulation of GLP-1R on ADSCs, indirectly reduces the production of estrogen from DWAT. The decreased amount of estrogen cannot stimulate fibroblasts to produce collagen. GLP-1RA can also affect the process of skin aging through AGEs. GLP-1RA can reduce the production of AGEs and thus, the cross-link with collagen. Moreover, GLP-1RA can interfere with the stimulating pathway after RAGE activation, by inhibiting NF-kB. That leads to decreased production of inflammatory cytokines, inhibition of NADPH oxidase and ROS production, inhibition of fibroblast apoptosis, production of collagen and decreased activity of MMPs. This figure suggests that there are two conflicted mechanisms in which GLP-1RA can affect skin aging. The effect of GLP-1RA on ADSCs, indicates the deterioration of skin health and the acceleration of skin aging. On the other hand, GLP-1RA, by reducing AGEs production and by inhibiting RAGEs activation, benefits skin health and delays skin aging
Paper: GLP-1RA and the possible skin aging. Ioanna A. Paschou, et al. Endocrine. 2025 Jun 11;89(3). PMC12370548, F1
Pathway figure: Suggested mechanisms of GLP-1RA on skin aging
